TRNA-queuosine biosynthesis in Haemophilus ducreyi (strain 35000HP / ATCC 700724)

Class: tRNA modification

Member: S-adenosylmethionine:tRNA ribosyltransferase-isomerase, gene queA (HD_1257), UniProt Q7VLY1, EC 2.4.99.17
  7-aminomethyl-7-carbaguanosine(34) in tRNA + S-adenosyl-L-methionine = epoxyqueuosine(34) in tRNA + adenine + L-methionine + 2 H(+) [RHEA:32155]
  Location: Cytoplasm
  Function: Transfers and isomerizes the ribose moiety from AdoMet to the 7-aminomethyl group of 7-deazaguanine (preQ1-tRNA) to give epoxyqueuosine (oQ-tRNA).
  Evidence for the pathway: by sequence model
Member: NADPH-dependent 7-cyano-7-deazaguanine reductase, gene queF (HD_1665), UniProt Q7VL22, EC 1.7.1.13
  7-aminomethyl-7-carbaguanine + 2 NADP(+) = 7-cyano-7-carbaguanine + 2 NADPH + 3 H(+) [RHEA:13409]
  Location: Cytoplasm
  Evidence for the pathway: by sequence model
Member: Queuine tRNA-ribosyltransferase, gene tgt (HD_1368), UniProt Q7VLQ4, EC 2.4.2.29
  7-aminomethyl-7-carbaguanine + guanosine(34) in tRNA = 7-aminomethyl-7-carbaguanosine(34) in tRNA + guanine [RHEA:24104]
  Cofactors: Zn(2+)
  Evidence for the pathway: by sequence model
